Protein: Eif4g1 (eukaryotic translation initiation factor 4, gamma 1)
Species: Mus musculus
Database: PhosphoSitePlus regulatory sites
Protein type: RNA-binding; Translation; Translation initiation
UniProt: Q6NZJ6

Modified sites with a known effect (1):
- R689 monomethylation: LSNRGPPrGGPGGEL | function: protein stabilization | process: translation, induced | PMID 28655788
